SynGO synapse annotation of Nsmf
GO-CAM causal activity model. Organism: Rattus norvegicus.
Rationale: Synaptic stimulation via NMDA receptors drives Jacob from synapses and distal dendrites into the nucleus in an ERK-dependent manner.. Experimental description: - Preparation of PSD-enriched fractions was done as described previously (Dieterich et al., 2008). - Data in Fig. 3 are from rat brain (personal communication A. Karpova)
Gene products: Nsmf

Annotated activities:
1. activity of Nsmf [cell-based assay, confocal microscopy, immunodetection assay, over expression analysis, photoconversion, wide-field fluorescence microscopy: PMID 23452857]
   part of: postsynapse to nucleus signaling pathway (occurs in glutamatergic synapse (part of hippocampal formation)) [PMID 23452857]